Pathway figure: Schematic representation of partnership between a diazotrophic bacterial cell and a nodulating plant cell during symbiotic nitrogen fixation
Paper: Symbiotic Nitrogen Fixation and the Challenges to Its Extension to Nonlegumes. Florence Mus, et al. Appl Environ Microbiol. 2016 Jul 1;82(13):3698-3710. PMC4907175, F2

Caption: Schematic representation of partnership between a diazotrophic bacterial cell and a nodulating plant cell during symbiotic nitrogen fixation. Rhizobia induce the formation of nodules on legumes using either Nod factor-dependent or Nod factor-independent processes. In the Nod factor-dependent strategy, plants release signals, such as flavonoids, that are perceived by compatible bacteria in the rhizosphere. This activates the nodulation (nod) genes of rhizobia, which in turn synthesize and release bacterial signals, mainly lipochitooligosaccharides (LCOs) (Nod factors), which trigger early events in the nodulation process. Synthesis of the Nod factors backbone is controlled by the canonical nodABC genes, which are present in all rhizobia, but a combination of other nodulation genes (nod, nol, or noe) encode the addition of various decorations to the core structure. In the Nod factor-independent process, bacteria enter in the plant via cracks in the epidermis. Accumulation of cytokinin synthesized by the bacteria in these infection zones might trigger nodule organogenesis. In the mature nodule, bacteria progressively experience lower oxygen concentrations and differentiate into bacteroids, fixing diffused nitrogen gas using their nitrogenase enzyme complex. NH3 produced by nitrogenase from the bacteria (nif, fix, and cytochrome bd) can be incorporated into amino acids via the glutamine synthetase-glutamate synthase (GS-GOGAT) pathway. NH3 can also diffuse through the bacterial membrane and be transported to the plant cytoplasm via ammonia transporters (e.g., AmtB), where it is assimilated into nitrogen compounds (amino acids, proteins, and alkaloids) in exchange for food molecules, e.g., glucose, amino acids, and other saccharides. The plant provides amino acids to the bacterial cell and in return the bacterial cell cycles amino acids back to the plant for asparagine synthesis. Other nutrients have to be made available for the microbe, including phosphorus, sulfur, molybdenum, and cobalt. Asn, asparagine; Asp, aspartate; αKG, alpha ketoglutarate; AmtB, ammonia transporter; Co, cobalt; cyt bd, cytochrome bd; DctA, dicarboxylate transporter; Glu, glutamate; Gln, glutamine; GOGAT, glutamate synthase; GS, glutamine synthetase; HCO3−, bicarbonate; Mo, molybdenum; NH3, ammonia; N2ase, nitrogenase; Nod factors, nodulation factors; NFR, Nod factor receptor; OAA, oxaloacetate; P, phosphorus; S, sulfur.
